OTC main chain variants cause OTC deficiency

Organism: Homo sapiens
Source: Reactome R-HSA-9956553

Part of: OTC variants cause OTC deficiency

Ornithine transcarbamylase catalyzes the reaction of ornithine and carbamoyl phosphate to citrulline in the mitochondrial matrix as the second step of the urea cycle (reviewed in Couchet et al, 2021).
OTC deficiency (OTCD) is an X-linked metabolic disorder of the urea cycle that leads to hyperammonemia, neurological complications and in the most pronounced cases, death (reviewed in Couchet et al, 2021; Schmitt Ribas et al, 2022). OTCD arises from mutations distributed across the functional domains of the protein and can present as a severe neonatal form (often affecting residues involved in catalysis or substrate binding and resulting in severely compromised enzymatic activity) or as later onset, clinically milder forms that affect surface or domain-interface residues and that retain partial enzymatic function (reviewed in Couchet et al, 2021; Schmitt Ribas et al, 2022).
References, PMID: 34658931, 34665389

Steps:

Reaction 1: OTC variants don't synthesize L-citrulline
Mutations in OTC are the most prevalent cause of urea cycle disorders, accounting for approximately 50% of cases (reviewed in Couchet et al, 2021). OTCD presents with a range of clinical phenotypes depending on how much the mutation compromises enzyme activity, with the most pronounced effects on catalytic activity and protein stability manifesting as a severe form of disease with neonatal onset, and mutations that preserve some residual enzyme function resulting in the late-onset form (reviewed in Couchet et al, 2021; Caldovic et al, 2015).
The mutations below are generally classified as pathogenic or likely pathogenic by ClinGen, and are annotated as candidates or members depending on the extent of biochemical evidence supporting their role in causing disease. Note that the delineation between residues that contribute to substrate binding and catalytic activity is not distinct, so a number of residues contribute to both.
Nonsense mutations:
Candidates:
OTC G50* (Feldmann et al, 1992)
OTC R141* (Hata et al, 1989)
OTC E310* (Giorgi et al, 2000)
Mutations affecting the SMG loop:
Candidates:
OTC T264A: (Lo et al, 2023; Matsuura et al, 1994; Giorgi et al, 2000)
OTC T287I (Lu et al, 2020; Lo et al, 2023)
Members:
OTC R277Q (Lo et al, 2023; Tuchman et al, 1994; Gilbert-Dussardier et al, 1994)
OTC R277W (Lo et al, 2023; Morizono et al, 1997; Finkelstein et al, 1990)
Mutations affecting ornithine binding:
Candidates:
OTC N199S (Tuchman et al, 2002; Lo et al, 2023)
OTC M205T (Kim et al, 2006; Lo et al, 2023)
OTC M206R (Bowling et al, 1999; Lo et al, 2023)
OTC K221N (Yamaguchi et al, 2006; Lo et al, 2023)
OTC D249G (Kim et al, 2006; Lo et al, 2023)
OTC G269E (Zimmer et al, 1995)
OTC L272F (Tuchman et al, 1992)
OTC F281S (Kim et al, 2006; Lo et al, 2023)
OTC C303G (Tuchman et al, 2002; Lo et al, 202
OTC C303R (Calvas et al, 1998)
Mutations affecting carbamoyl phosphate binding:
Candidates:
OTC R91L (Yamaguchi et al, 2006)
OTC R92P (Yamaguchi et al, 2006; Lo et al, 2023)
OTC R92Q (Grompe et al, 1991; Lo et al, 2023)
OTC R141Q (Lo et al, 2023; Lee and Nussbaum, 1989)
OTC N161D (Genet et al, 2000; Lo et al, 2023)
OTC N161S (Tuchman and Plante, 1995; Lo et al, 2023)
Mutations affecting catalytic residues:
Candidates:
OTC H302R (Genet et al, 2000)
OTC H302Y (Oppliger Leibundgut et al, 1995; Lo et al, 2023)
OTC C303G (Tuchman et al, 2002; Lo et al, 2023)
OTC C303R (Calvas et al, 1998)
OTC P305R (Yamaguchi et al, 2006; Lo et al, 2023)
Mutations that affect folding and protein-protein interactions:
Candidates:
OTC L45P (Lo et al, 2023; Grompe et al, 1989)
OTC N47I (Tuchman et al, 1997; Haskins et al, 2020; Lo et al, 2023)
OTC E52G (McCullough et al, 2000; Haskins et al, 2000; Lo et al, 2023)
OTC E52K (Yamaguchi et al, 2006; Haskins et al, 2000; Lo et al, 2023)
OTC I53S (Yamaguchi et al, 2006; Lo et al, 2023)
OTC L57Q (Yamaguchi et al, 2006)
OTC T125M (Gilbert-Dussardier et al, 1996; Haskins et al, 2000; Lo et al, 2023)
OTC A140P (Yamaguchi et al, 2006)
OTC L148S (Yamaguchi et al, 2006)
OTC A155E (Yamaguchi et al, 2006)
OTC I160N (Yamaguchi et al, 2006)
OTC I160T (Yamaguchi et al, 2006)
OTC G162E (Yamaguchi et al, 2006; Lo et al, 2023)
OTC G162R (Feldmann et al, 1992)
OTC L179P (Yamaguchi et al, 2006; Lo et al, 2023)
OTC Q180P (Hübler et al, 2001; Lo et al, 2023)
OTC L191R (Yamaguchi et al, 2006; Lo et al, 2023)
OTC S192R (Matsuura et al, 1993)
OTC L201P (Shimadzu et al, 1998; Lo et al, 2023)
OTC A253P (Yamaguchi et al, 2006; Lo et al, 2023)
OTC K289D (Caldovic et al, 2015; Haskins et al, 2000)
OTC K289N (Tuchman et al, 2002; Haskins et al, 2000)
OTC V311E (Caldovic et al, 2015; Lo et al, 2023)
OTC R320L (Grompe et al, 1989; Haskins et al, 2000; Lo et al, 2023)
Failed reaction: it does not take place, and no products form. Normal inputs: L-Orn + CAP
Compartment: mitochondrial matrix
Defective catalyst: OTC variant trimers, lacking its normal ornithine carbamoyltransferase activity (EC 2.1.3.3)
Where:
  L-Orn = L-ornithinium(1+)
  CAP = carbamoyl phosphate(2-)
  OTC variant trimers = any of OTC nonsense trimers, OTC variants that disrupt SMG loop, OTC variants that disrupt carbamoyl phosphate binding, OTC variants that disrupt catalytic residues, OTC variants that disrupt folding and protein protein interactions, OTC variants that disrupt ornithine binding, other OTC variants
  OTC nonsense trimers = any of OTC G50* trimer, OTC R141* trimer, OTC E310* trimer
  OTC G50* trimer = complex of 3 OTC G50*
  OTC R141* trimer = complex of 3 OTC R141*
  OTC E310* trimer = complex of 3 OTC E310*
  OTC variants that disrupt SMG loop = any of OTC R277Q trimer, OTC R277W trimer, OTC T264A trimer, OTC T287I trimer
  OTC R277Q trimer = complex of 3 OTC R277Q
  OTC R277W trimer = complex of 3 OTC R277W
  OTC T264A trimer = complex of 3 OTC T264A
  OTC T287I trimer = complex of 3 OTC T287I
  OTC variants that disrupt carbamoyl phosphate binding = any of OTC R92L trimer, OTC R92P trimer, OTC R92Q trimer, OTC R141Q trimer, OTC N161D trimer, OTC N161S trimer
  OTC R92L trimer = complex of 3 OTC R92L
  OTC R92P trimer = complex of 3 OTC R92P
  OTC R92Q trimer = complex of 3 OTC R92Q
  OTC R141Q trimer = complex of 3 OTC R141Q
  OTC N161D trimer = complex of 3 OTC N161D
  OTC N161S trimer = complex of 3 OTC N161S
  OTC variants that disrupt catalytic residues = any of OTC H302R trimer, OTC H302Y trimer, OTC C303G trimer, OTC C303R trimer, OTC P305R trimer
  OTC H302R trimer = complex of 3 OTC H302R
  OTC H302Y trimer = complex of 3 OTC H302Y
  OTC C303G trimer = complex of 3 OTC C303G
  OTC C303R trimer = complex of 3 OTC C303R
  OTC P305R trimer = complex of 3 OTC P305R
  OTC variants that disrupt folding and protein protein interactions = any of OTC L45P trimer, OTC N47I trimer, OTC E52G trimer, OTC E52K trimer, OTC I53S trimer, OTC L57Q trimer, OTC T125M trimer, OTC A140P trimer, OTC L148S trimer, OTC A155E trimer, OTC I160N trimer, OTC I160T trimer, OTC G162E trimer, OTC G162R trimer, OTC L179P trimer, OTC Q180P trimer, OTC L191R trimer, OTC S192R trimer, OTC L201P trimer, OTC A253P trimer, OTC K289D trimer, OTC K289N trimer, OTC V311E trimer, OTC R320L trimer
  OTC L45P trimer = complex of 3 OTC L45P
  OTC N47I trimer = complex of 3 OTC N47I
  OTC E52G trimer = complex of 3 OTC E52G
  OTC E52K trimer = complex of 3 OTC E52K
  OTC I53S trimer = complex of 3 OTC I53S
  OTC L57Q trimer = complex of 3 OTC L57Q
  OTC T125M trimer = complex of 3 OTC T125M
  OTC A140P trimer = complex of 3 OTC A140P
  OTC L148S trimer = complex of 3 OTC L148S
  OTC A155E trimer = complex of 3 OTC A155E
  OTC I160N trimer = complex of 3 OTC I160N
  OTC I160T trimer = complex of 3 OTC I160T
  OTC G162E trimer = complex of 3 OTC G162E
  OTC G162R trimer = complex of 3 OTC G162R
  OTC L179P trimer = complex of 3 OTC L179P
  OTC Q180P trimer = complex of 3 OTC Q180P
  OTC L191R trimer = complex of 3 OTC L191R
  OTC S192R trimer = complex of 3 OTC S192R
  OTC L201P trimer = complex of 3 OTC L201P
  OTC A253P trimer = complex of 3 OTC A253P
  OTC K289D trimer = complex of 3 OTC K289D
  OTC K289N trimer = complex of 3 OTC K289N
  OTC V311E trimer = complex of 3 OTC V311E
  OTC R320L trimer = complex of 3 OTC R320L
  OTC variants that disrupt ornithine binding = any of OTC N199S trimer, OTC M205T trimer, OTC M206R trimer, OTC K221N trimer, OTC D249G trimer, OTC G269E trimer, OTC L272F trimer, OTC F281S trimer, OTC C303G trimer, OTC C303R trimer
  OTC N199S trimer = complex of 3 OTC N199S
  OTC M205T trimer = complex of 3 OTC M205T
  OTC M206R trimer = complex of 3 OTC M206R
  OTC K221N trimer = complex of 3 OTC K221N
  OTC D249G trimer = complex of 3 OTC D249G
  OTC G269E trimer = complex of 3 OTC G269E
  OTC L272F trimer = complex of 3 OTC L272F
  OTC F281S trimer = complex of 3 OTC F281S
  other OTC variants = any of OTC G195R trimer, OTC E87K trimer, OTC I172M trimer, OTC P225L trimer, OTC P225R trimer, OTC R129H trimer, OTC W298S trimer, OTC W332R trimer, OTC Y183C trimer, OTC A209V trimer, OTC A233V trimer, OTC A253T trimer, OTC D126G trimer, OTC D196V trimer, OTC D196Y trimer, OTC E239V trimer, OTC G188R trimer, OTC G79E trimer, OTC G83D trimer, OTC H182L trimer, OTC H214Y trimer, OTC L111P trimer, OTC L76S trimer, OTC M205V trimer, OTC M335I trimer, OTC N198I trimer, OTC P169L trimer, OTC P169S trimer, OTC P220L trimer, OTC P347S trimer, OTC Q181G trimer, OTC Q216E trimer, OTC R102E trimer, OTC R102P trimer, OTC R40C trimer, OTC R40H trimer, OTC R66G trimer, OTC R94T trimer, OTC S164P trimer, OTC S207N trimer, OTC S207R trimer, OTC T178M trimer, OTC T247K trimer, OTC T343R trimer, OTC V339G trimer, OTC V339L trimer, OTC W332S trimer, OTC Y176H trimer, OTC P225T trimer, OTC Y313D trimer, OTC P245W trimer
  OTC G195R trimer = complex of 3 OTC G195R
  OTC E87K trimer = complex of 3 OTC E87K
  OTC I172M trimer = complex of 3 OTC I172M
  OTC P225L trimer = complex of 3 OTC P225L
  OTC P225R trimer = complex of 3 OTC P225R
  OTC R129H trimer = complex of 3 OTC R129H
  OTC W298S trimer = complex of 3 OTC W298S
  OTC W332R trimer = complex of 3 OTC W332R
  OTC Y183C trimer = complex of 3 OTC Y183C
  OTC A209V trimer = complex of 3 OTC A209V
  OTC A233V trimer = complex of 3 OTC A233V
  OTC A253T trimer = complex of 3 OTC A253T
  OTC D126G trimer = complex of 3 OTC D126G
  OTC D196V trimer = complex of 3 OTC D196V
  OTC D196Y trimer = complex of 3 OTC D196Y
  OTC E239V trimer = complex of 3 OTC E239V
  OTC G188R trimer = complex of 3 OTC G188R
  OTC G79E trimer = complex of 3 OTC G79E
  OTC G83D trimer = complex of 3 OTC G83D
  OTC H182L trimer = complex of 3 OTC H182L
  OTC H214Y trimer = complex of 3 OTC H214Y
  OTC L111P trimer = complex of 3 OTC L111P
  OTC L76S trimer = complex of 3 OTC L76S
  OTC M205V trimer = complex of 3 OTC M205V
  OTC M335I trimer = complex of 3 OTC M335I
  OTC N198I trimer = complex of 3 OTC N198I
  OTC P169L trimer = complex of 3 OTC P169L
  OTC P169S trimer = complex of 3 OTC P169S
  OTC P220L trimer = complex of 3 OTC P220L
  OTC P347S trimer = complex of 3 OTC P347S
  OTC Q181G trimer = complex of 3 OTC Q181G
  OTC Q216E trimer = complex of 3 OTC Q216E
  OTC R102E trimer = complex of 3 OTC R102E
  OTC R102P trimer = complex of 3 OTC R102P
  OTC R40C trimer = complex of 3 OTC R40C
  OTC R40H trimer = complex of 3 OTC R40H
  OTC R66G trimer = complex of 3 OTC R66G
  OTC R94T trimer = complex of 3 OTC R94T
  OTC S164P trimer = complex of 3 OTC S164P
  OTC S207N trimer = complex of 3 OTC S207N
  OTC S207R trimer = complex of 3 OTC S207R
  OTC T178M trimer = complex of 3 OTC T178M
  OTC T247K trimer = complex of 3 OTC T247K
  OTC T343R trimer = complex of 3 OTC T343R
  OTC V339G trimer = complex of 3 OTC V339G
  OTC V339L trimer = complex of 3 OTC V339L
  OTC W332S trimer = complex of 3 OTC W332S
  OTC Y176H trimer = complex of 3 OTC Y176H
  OTC P225T trimer = complex of 3 OTC P225T
  OTC Y313D trimer = complex of 3 OTC Y313D
  OTC P245W trimer = complex of 3 OTC P245W
References, PMID: 2474822, 10946359, 34658931, 7860066, 11117428, 16786505, 33551825, 7951259, 11793468, 2347583, 17041896, 10405441, 9266388, 8112735, 8807340, 37146589, 2741942, 9452024, 9452049, 7474905, 10737985, 8365726, 26059767, 9065786, 2556444, 33272297, 11745010, 7627182, 8081373, 1353535

Participating genes (1): OTC